Organism: Rattus norvegicus
Source: PhosphoSitePlus kinase-substrate dataset
Notation: residue and position, then seven residues on each side, with modifiable residues in lower case

Substrates (2):
- Slc12a1 (solute carrier family 12 member 1): T96 TNTYYLQtFGHNtMD in AA_permease_N (in vivo, human kinase); T101 LQtFGHNtMDAVPKI in AA_permease_N (in vivo, human kinase)
- Slc12a3 (solute carrier family 12 member 3): T58 LRtFGYNtIDVVPAY in AA_permease_N (in vivo, human kinase)

Kinase: Wnk3 (WNK lysine deficient protein kinase 3)
